Organism: Homo sapiens
Category: Metabolite Pathway / Metabolic

Summary:
Alcloxa is a drug that is not metabolized by the human body as determined by current research and biotransformer analysis. Alcloxa passes through the liver and is then excreted from the body mainly through the kidney.

Proteins:
Solute carrier organic anion transporter family member 1B1 (SLCO1B1, Q9Y6L6)

Compounds and other labels in the diagram:
Liver

References:
PMID 29126136, PMID 10358072, PMID 10601278, PMID 10644574

Pathway: Alcloxa Drug Metabolism (SMP0130542)